MNXR169791: reaction in the MetaNetX namespace

Reaction: hexadecanoate (MNXM108) + H(+) (MNXM1) + 12-hydroxyoctadecanoate (MNXM97643) = 12-hexadecanoyloxy-octadecanoate (MNXM156533) + H2O (WATER)
Mass and charge balanced.
Compounds:
- hexadecanoate (MNXM108; chebi:7896), C16H31O2, charge -1, SMILES CCCCCCCCCCCCCCCC(=O)[O-]
- H(+) (MNXM1; mnx:PROTON), H, charge 1, SMILES [H+]
- 12-hydroxyoctadecanoate (MNXM97643; chebi:84201), C18H35O3, charge -1, SMILES CCCCCCC(O)CCCCCCCCCCC(=O)[O-]
- 12-hexadecanoyloxy-octadecanoate (MNXM156533; chebi:83677), C34H65O4, charge -1, SMILES CCCCCCCCCCCCCCCC(=O)OC(CCCCCC)CCCCCCCCCCC(=O)[O-]
- H2O (WATER; mnx:WATER), H2O, charge 0, SMILES [H]O[H]

The same reaction in each source database:
- Rhea 52056: 12-hexadecanoyloxy-octadecanoate + H2O = 12-hydroxyoctadecanoate + hexadecanoate + H(+)
